Organism: Mycobacterium tuberculosis (strain ATCC 25177 / H37Ra)

Member: 8-amino-7-oxononanoate synthase, gene MRA_1581, UniProt A5U2S6, EC 2.3.1.47
  6-carboxyhexanoyl-[ACP] + L-alanine + H(+) = (8S)-8-amino-7-oxononanoate + holo-[ACP] + CO2 [RHEA:42288]
  Cofactors: pyridoxal 5'-phosphate
  Function: Catalyzes the decarboxylative condensation of pimeloyl-[acyl-carrier protein] and L-alanine to produce 8-amino-7-oxononanoate (AON), [acyl-carrier protein], and carbon dioxide.

Sub-pathway: biotin from 7,8-diaminononanoate
Step 1 of 2: ATP-dependent dethiobiotin synthetase BioD, gene bioD (MRA_1582), UniProt A5U2S7, EC 6.3.3.3
  (7R,8S)-7,8-diammoniononanoate + CO2 + ATP = (4R,5S)-dethiobiotin + ADP + phosphate + 3 H(+) [RHEA:15805]
  Cofactors: Mg(2+)
  Location: Cytoplasm
  Evidence for the pathway: by sequence model
Step 2 of 2: Biotin synthase, gene bioB (MRA_1599), UniProt A5U2U5, EC 2.8.1.6
  (4R,5S)-dethiobiotin + (sulfur carrier)-SH + 2 reduced [2Fe-2S]-[ferredoxin] + 2 S-adenosyl-L-methionine = (sulfur carrier)-H + biotin + 2 5'-deoxyadenosine + 2 L-methionine + 2 oxidized [2Fe-2S]-[ferredoxin] [RHEA:22060]
  Cofactors: [4Fe-4S] cluster, [2Fe-2S] cluster
  Evidence for the pathway: by sequence model

Pathway: biotin biosynthesis (cofactor biosynthesis) in Mycobacterium tuberculosis (strain ATCC 25177 / H37Ra).
